Organism: Homo sapiens

Regulation collected from pathway and interaction resources:
CSNK2A1 (Casein kinase II subunit alpha) acts on [this gene product] [HPRD, HPRD-phos, PhosphoPoint, PhosphoSite, SIGNOR, iPTMnet, phosphoELM; PMID 18452278, 18491316, 19413330, 19415658, 19651622, 20068231, 20166139, 20187088, 2806554, 11034995, 15302935, 16083285, 15835918, 16752910, 17455969, 17550233, 17627840, 19317492]
CDK1 (Cyclin-dependent kinase 1) inhibits [this gene product] [HINT, HPRD, HPRD-phos, NetworKIN, PhosphoPoint, PhosphoSite, SIGNOR, Sparser, dbPTM, iPTMnet, phosphoELM; PMID 11034995, 17960875, 9341202, 17924679, 18669648, 1939057, 19413330, 19664995, 20068230, 20068231, 15302935, 17570479, 2168176, 11602345, 20123066, 33409278, 17081983]
CSNK2A2 (Casein kinase II subunit alpha') acts on [this gene product] [HPRD, HPRD-phos, PhosphoPoint, PhosphoSite, SIGNOR, iPTMnet, phosphoELM; PMID 18452278, 18491316, 19413330, 19415658, 19651622, 20068231, 20166139, 20187088, 2806554, 11034995, 15302935, 16083285]
HIPK2 (Homeodomain-interacting protein kinase 2) inhibits [this gene product] [HPRD, PhosphoPoint, PhosphoSite, RLIMS-P, SIGNOR, Sparser, dbPTM, iPTMnet, phosphoELM; PMID 11593421, 17960875, 20202861, 31582725, 33409278, 17081983, 17924679, 18669648, 19413330]
ATM (Serine-protein kinase ATM) activates [this gene product] [NetworKIN, REACH, SIGNOR, SPIKE, Sparser; PMID 17570479, 20123066, 33409278, 18783938, 17525332, 21339738]
PRMT6 (Protein arginine N-methyltransferase 6) acts on [this gene product] [HINT, HPRD, HPRD-phos, IntAct, Lit-BM-17, SPIKE, dbPTM; PMID 16157300, 16293633, 17145710, 16159886]
CDK2 (Cyclin-dependent kinase 2) inhibits [this gene product] [HPRD, InnateDB, NetworKIN, PhosphoSite, SIGNOR, iPTMnet; PMID 21319273, 17570479, 17960875]
PRKCA (Protein kinase C alpha type) acts on [this gene product] [BioGRID, HINT, REACH; PMID 10889043, 9341202, 11406267]
CAV1 (Caveolin-1) activates [this gene product] [SIGNOR; PMID 22706202]
MYC (Myc proto-oncogene protein) activates [this gene product] [SPIKE, Wang; PMID 17093053]
PRKCD (Protein kinase C delta type) inhibits [this gene product] [SIGNOR, iPTMnet; PMID 10617144]
Signalling regulators without a cited paper, each activates [this gene product]: CTNNB1, MAX, MYCN, RPS6KB1 [Wang]
Signalling regulators without a cited paper, each acts on [this gene product]: INSR [PhosphoPoint]
SP1 (Transcription factor Sp1) induces transcription of [this gene product] [ExTRI, TRRUST, DoRothEA confidence D; PMID 12665574, 17510387, 22389255]
POU2F2 (POU domain, class 2, transcription factor 2) induces transcription of [this gene product] [ExTRI, GEREDB, NTNU.Curated; PMID 24367622, 9823775]
AR (Androgen receptor) regulates transcription of [this gene product] [HTRIdb; PMID 20610535]
CTNNB1 (Catenin beta-1) induces transcription of [this gene product] [Pavlidis2021; PMID 22961697]
E2F1 (Transcription factor E2F1) induces transcription of [this gene product] [ExTRI, NTNU.Curated, Pavlidis2021, ReMap, TRRUST, DoRothEA confidence A; PMID 22389255]
MYCN (N-myc proto-oncogene protein) regulates transcription of [this gene product] [TRRUST; PMID 16166307]
POU2F1 (POU domain, class 2, transcription factor 1) induces transcription of [this gene product] [ExTRI, NTNU.Curated; PMID 24367622]
TCF7L2 (Transcription factor 7-like 2) induces transcription of [this gene product] [Pavlidis2021; PMID 22961697]
hsa-miR-26a-5p targets the mRNA of [this gene product] [miR2Disease, miRTarBase, ncRDeathDB; PMID 17563749, 22139073, 22245693, 23796420, 25755724, 27025651, 28000891]
hsa-let-7a targets the mRNA of [this gene product] [miRTarBase; PMID 19179606, 22139073, 25846193]
hsa-miR-16 targets the mRNA of [this gene product] [miR2Disease, miRTarBase, miRecords; PMID 19250063, 22139073]
hsa-let-7b-5p targets the mRNA of [this gene product] [miRTarBase; PMID 23798998]
hsa-miR-124-3p targets the mRNA of [this gene product] [miRTarBase; PMID 22249617]
hsa-miR-125b targets the mRNA of [this gene product] [miR2Disease, miRTarBase; PMID 17563749]
hsa-miR-142-3p targets the mRNA of [this gene product] [miRTarBase; PMID 24803022]
hsa-miR-15a-5p targets the mRNA of [this gene product] [miRTarBase; PMID 22139073]
hsa-miR-185 targets the mRNA of [this gene product] [miRTarBase; PMID 24014023]
hsa-miR-195-5p targets the mRNA of [this gene product] [miRTarBase; PMID 27175617]
hsa-miR-196a-5p targets the mRNA of [this gene product] [miRTarBase; PMID 22139073]
hsa-miR-221 targets the mRNA of [this gene product] [miRTarBase; PMID 32477928]
hsa-miR-26a-1* targets the mRNA of [this gene product] [ncRDeathDB; PMID 22245693]
hsa-miR-328-5p targets the mRNA of [this gene product] [miRTarBase; PMID 34170494]
hsa-miR-4701-5p targets the mRNA of [this gene product] [miRTarBase; PMID 35459188]
7SK acts on [this gene product] [LncRNADisease; PMID 21087998, 21282977, 21957495]
Phosphorylation at Ser36 by CDK1 [HPRD, PhosphoSite, RLIMS-P, SIGNOR, Sparser, dbPTM; PMID 17960875, 31582725, 33409278, 17081983, 17924679, 18669648, 19413330]; HIPK2 [HPRD, PhosphoSite, RLIMS-P, SIGNOR, Sparser, dbPTM; PMID 17960875, 31582725, 33409278, 17081983, 17924679, 18669648, 19413330]; CDK2 [HPRD, PhosphoSite, SIGNOR; PMID 17960875]
Phosphorylation at Thr42 by CDK1 [HPRD, KEA, PhosphoSite; PMID 17924679, 18669648, 1939057, 19413330, 20068230, 20068231]; HIPK2 [PhosphoSite]
Phosphorylation at Ser44 by PRKCD [SIGNOR; PMID 10617144]
Phosphorylation at Thr53 by CDK1 [HPRD, KEA, PhosphoSite, SIGNOR, Sparser, dbPTM, phosphoELM; PMID 17924679, 18669648, 1939057, 19413330, 19664995, 20068231, 15302935, 11602345, 17960875, 20068230, 20123066, 33409278]; HIPK2 [HPRD, PhosphoSite, SIGNOR, Sparser, dbPTM, phosphoELM; PMID 17960875, 31582725, 33409278, 17924679, 18669648, 19413330]
Methylation at Arg58 by PRMT6 [HPRD, dbPTM; PMID 16293633, 16159886]
Methylation at Arg60 by PRMT6 [HPRD, dbPTM; PMID 16293633, 16159886]
Phosphorylation at Ser64 by PRKCD [SIGNOR; PMID 10617144]
Phosphorylation at Thr67 by CDK1 [HPRD, KEA; PMID 1939057, 15302935]; HIPK2 [PhosphoSite]
Phosphorylation at Thr78 by CDK1 [HPRD, KEA, PhosphoSite, SIGNOR, Sparser, dbPTM, phosphoELM; PMID 1939057, 15302935, 11602345, 17960875]; HIPK2 [HPRD, PhosphoSite, dbPTM, phosphoELM; PMID 17960875]
Phosphorylation at Ser88 by CSNK2A2 [HPRD, KEA; PMID 18452278, 19415658, 19651622, 20068231, 20166139, 2806554, 15302935, 16083285]; CSNK2A1 [HPRD, KEA; PMID 18452278, 19415658, 19651622, 20068231, 20166139, 2806554, 15302935, 16083285]
Phosphorylation at Ser91 by CSNK2A2 [HPRD, KEA; PMID 18452278, 18491316, 19413330, 19415658, 19651622, 20068231, 20166139, 20187088, 2806554, 15302935, 16083285]; CSNK2A1 [HPRD, KEA, PhosphoSite; PMID 18452278, 18491316, 19413330, 19415658, 19651622, 20068231, 20166139, 20187088, 2806554, 15302935, 16083285]
Phosphorylation at Ser92 by CSNK2A2 [HPRD, KEA; PMID 18452278, 18491316, 19413330, 19415658, 19651622, 20068231, 20166139, 20187088, 2806554, 15302935, 16083285]; CSNK2A1 [HPRD, KEA, PhosphoSite; PMID 18452278, 18491316, 19413330, 19415658, 19651622, 20068231, 20166139, 20187088, 2806554, 15302935, 16083285]
Phosphorylation at Ser99 by CSNK2A2 [HPRD, KEA, PhosphoSite, SIGNOR, phosphoELM; PMID 18452278, 19415658, 19651622, 20068231, 20166139, 2806554, 15302935, 16083285]; CSNK2A1 [HPRD, KEA, PhosphoSite, SIGNOR, phosphoELM; PMID 18452278, 19415658, 19651622, 20068231, 20166139, 2806554, 15302935, 16083285]
Phosphorylation at Ser102 by CSNK2A2 [HPRD, KEA, PhosphoSite, SIGNOR, phosphoELM; PMID 18452278, 18491316, 19413330, 19415658, 19651622, 20068231, 20166139, 20187088, 2806554, 15302935, 16083285]; CSNK2A1 [HPRD, KEA, PhosphoSite, SIGNOR, phosphoELM; PMID 18452278, 18491316, 19413330, 19415658, 19651622, 20068231, 20166139, 20187088, 2806554, 15302935, 16083285]
Phosphorylation at Ser103 by CSNK2A2 [HPRD, KEA, PhosphoSite, SIGNOR, phosphoELM; PMID 18452278, 18491316, 19413330, 19415658, 19651622, 20068231, 20166139, 20187088, 2806554, 15302935, 16083285]; CSNK2A1 [HPRD, KEA, PhosphoSite, SIGNOR, phosphoELM; PMID 18452278, 18491316, 19413330, 19415658, 19651622, 20068231, 20166139, 20187088, 2806554, 15302935, 16083285]
Binding partners, no direction known: ATF2 [HPRD, SPIKE; PMID 10357819]; CEBPB [HINT, HPRD, InnateDB, SPIKE; PMID 12665574, 22745191]; CREBBP [BioGRID, HINT, HPRD, Lit-BM-17; PMID 9809067, 10428834, 10428837]; ELF1 [HPRD, InnateDB; PMID 7862168]; EWSR1 [HPRD, SPIKE; PMID 16189514, 16713569]; H2AC21 [HINT, IntAct; PMID 33961781, 35271311, 30021884]; JUN [BioGRID, HINT, HPRD, Lit-BM-17; PMID 10357819, 10428834]; NFYA [HPRD, SPIKE; PMID 9388234, 16189514]; NPM1 [HINT, Lit-BM-17; PMID 16293633, 18850631]; ORC6 [DIP, IntAct, Lit-BM-17; PMID 18234858]; PPARG [BioGRID, HINT, HPRD, Lit-BM-17; PMID 22207709, 10428834, 10428835, 18310298]; PSIP1 [HINT, Lit-BM-17; PMID 18850631, 35271311]; RNF4 [HPRD, MPPI; PMID 10713105]; SP1 [HINT, HPRD, InnateDB, SPIKE; PMID 12665574, 22745191]; SUFU [HPRD, SPIKE; PMID 14611647, 16189514]

Intercellular roles and location: intracellular

Target: HMGA1
Identifier: P17096
Protein name: High mobility group protein HMG-I/HMG-Y